eIF3 complex (EIF3S6, EIF3S5, EIF3S4, EIF3S3, EIF3S6IP, EIF3S2, EIF3S9, EIF3S12,  EIF3S10, EIF3S8,  EIF3S1, EIF3S7)

Organism: Homo sapiens

Subunits
Eukaryotic translation initiation factor 3 subunit A (EIF3A, UniProt Q14152). Component of the eukaryotic translation initiation factor 3 (eIF-3) complex, which is required for several steps in the initiation of protein synthesis. The eIF-3 complex associates with the 40S ribosome and facilitates the recruitment of eIF-1, eIF-1A, eIF-2:GTP:methionyl-tRNAi and eIF-5 to form the 43S preinitiation complex (43S PIC). The eIF-3 complex stimulates mRNA recruitment to the 43S PIC and scanning of the mRNA for AUG recognition. The eIF-3 complex is also required for disassembly and recycling of post-termination ribosomal complexes and subsequently prevents premature joining of the 40S and 60S ribosomal subunits prior to initiation.
Eukaryotic translation initiation factor 3 subunit B (EIF3B, UniProt P55884). Component of the eukaryotic translation initiation factor 3 (eIF-3) complex, which is required for several steps in the initiation of protein synthesis. The eIF-3 complex associates with the 40S ribosome and facilitates the recruitment of eIF-1, eIF-1A, eIF-2:GTP:methionyl-tRNAi and eIF-5 to form the 43S pre-initiation complex (43S PIC). The eIF-3 complex stimulates mRNA recruitment to the 43S PIC and scanning of the mRNA for AUG recognition. The eIF-3 complex is also required for disassembly and recycling of post-termination ribosomal complexes and subsequently prevents premature joining of the 40S and 60S ribosomal subunits prior to initiation.
Eukaryotic translation initiation factor 3 subunit C (EIF3C, UniProt Q99613). Component of the eukaryotic translation initiation factor 3 (eIF-3) complex, which is required for several steps in the initiation of protein synthesis. The eIF-3 complex associates with the 40S ribosome and facilitates the recruitment of eIF-1, eIF-1A, eIF-2:GTP:methionyl-tRNAi and eIF-5 to form the 43S preinitiation complex (43S PIC). The eIF-3 complex stimulates mRNA recruitment to the 43S PIC and scanning of the mRNA for AUG recognition. The eIF-3 complex is also required for disassembly and recycling of post-termination ribosomal complexes and subsequently prevents premature joining of the 40S and 60S ribosomal subunits prior to initiation.
Eukaryotic translation initiation factor 3 subunit D (EIF3D, UniProt O15371). Component of the eukaryotic translation initiation factor 3 (eIF-3) complex, which is required for several steps in the initiation of protein synthesis. The eIF-3 complex associates with the 40S ribosome and facilitates the recruitment of eIF-1, eIF-1A, eIF-2:GTP:methionyl-tRNAi and eIF-5 to form the 43S preinitiation complex (43S PIC). The eIF-3 complex stimulates mRNA recruitment to the 43S PIC and scanning of the mRNA for AUG recognition. The eIF-3 complex is also required for disassembly and recycling of post-termination ribosomal complexes and subsequently prevents premature joining of the 40S and 60S ribosomal subunits prior to initiation.
Eukaryotic translation initiation factor 3 subunit E (EIF3E, UniProt P60228). Component of the eukaryotic translation initiation factor 3 (eIF-3) complex, which is required for several steps in the initiation of protein synthesis. The eIF-3 complex associates with the 40S ribosome and facilitates the recruitment of eIF-1, eIF-1A, eIF-2:GTP:methionyl-tRNAi and eIF-5 to form the 43S preinitiation complex (43S PIC). The eIF-3 complex stimulates mRNA recruitment to the 43S PIC and scanning of the mRNA for AUG recognition. The eIF-3 complex is also required for disassembly and recycling of post-termination ribosomal complexes and subsequently prevents premature joining of the 40S and 60S ribosomal subunits prior to initiation. Required for nonsense-mediated mRNA decay (NMD); may act in conjunction with UPF2 to divert mRNAs from translation to the NMD pathway. May interact with MCM7 and EPAS1 and regulate the proteasome-mediated degradation of these proteins.
Eukaryotic translation initiation factor 3 subunit L (EIF3L, UniProt Q9Y262). Component of the eukaryotic translation initiation factor 3 (eIF-3) complex, which is required for several steps in the initiation of protein synthesis. The eIF-3 complex associates with the 40S ribosome and facilitates the recruitment of eIF-1, eIF-1A, eIF-2:GTP:methionyl-tRNAi and eIF-5 to form the 43S preinitiation complex (43S PIC). The eIF-3 complex stimulates mRNA recruitment to the 43S PIC and scanning of the mRNA for AUG recognition. The eIF-3 complex is also required for disassembly and recycling of post-termination ribosomal complexes and subsequently prevents premature joining of the 40S and 60S ribosomal subunits prior to initiation.
Eukaryotic translation initiation factor 3 subunit F (EIF3F, UniProt O00303), EC 3.4.19.12. Component of the eukaryotic translation initiation factor 3 (eIF-3) complex, which is required for several steps in the initiation of protein synthesis. The eIF-3 complex associates with the 40S ribosome and facilitates the recruitment of eIF-1, eIF-1A, eIF-2:GTP:methionyl-tRNAi and eIF-5 to form the 43S preinitiation complex (43S PIC). The eIF-3 complex stimulates mRNA recruitment to the 43S PIC and scanning of the mRNA for AUG recognition. The eIF-3 complex is also required for disassembly and recycling of post-termination ribosomal complexes and subsequently prevents premature joining of the 40S and 60S ribosomal subunits prior to initiation.
Eukaryotic translation initiation factor 3 subunit G (EIF3G, UniProt O75821). Component of the eukaryotic translation initiation factor 3 (eIF-3) complex, which is required for several steps in the initiation of protein synthesis. The eIF-3 complex associates with the 40S ribosome and facilitates the recruitment of eIF-1, eIF-1A, eIF-2:GTP:methionyl-tRNAi and eIF-5 to form the 43S preinitiation complex (43S PIC). The eIF-3 complex stimulates mRNA recruitment to the 43S PIC and scanning of the mRNA for AUG recognition. The eIF-3 complex is also required for disassembly and recycling of post-termination ribosomal complexes and subsequently prevents premature joining of the 40S and 60S ribosomal subunits prior to initiation. This subunit can bind 18S rRNA.
Eukaryotic translation initiation factor 3 subunit H (EIF3H, UniProt O15372). Component of the eukaryotic translation initiation factor 3 (eIF-3) complex, which is required for several steps in the initiation of protein synthesis. The eIF-3 complex associates with the 40S ribosome and facilitates the recruitment of eIF-1, eIF-1A, eIF-2:GTP:methionyl-tRNAi and eIF-5 to form the 43S preinitiation complex (43S PIC). The eIF-3 complex stimulates mRNA recruitment to the 43S PIC and scanning of the mRNA for AUG recognition. The eIF-3 complex is also required for disassembly and recycling of post-termination ribosomal complexes and subsequently prevents premature joining of the 40S and 60S ribosomal subunits prior to initiation.
Eukaryotic translation initiation factor 3 subunit I (EIF3I, UniProt Q13347). Component of the eukaryotic translation initiation factor 3 (eIF-3) complex, which is required for several steps in the initiation of protein synthesis. The eIF-3 complex associates with the 40S ribosome and facilitates the recruitment of eIF-1, eIF-1A, eIF-2:GTP:methionyl-tRNAi and eIF-5 to form the 43S preinitiation complex (43S PIC). The eIF-3 complex stimulates mRNA recruitment to the 43S PIC and scanning of the mRNA for AUG recognition. The eIF-3 complex is also required for disassembly and recycling of post-termination ribosomal complexes and subsequently prevents premature joining of the 40S and 60S ribosomal subunits prior to initiation.
Eukaryotic translation initiation factor 3 subunit J (EIF3J, UniProt O75822). Component of the eukaryotic translation initiation factor 3 (eIF-3) complex, which is required for several steps in the initiation of protein synthesis. The eIF-3 complex associates with the 40S ribosome and facilitates the recruitment of eIF-1, eIF-1A, eIF-2:GTP:methionyl-tRNAi and eIF-5 to form the 43S preinitiation complex (43S PIC). The eIF-3 complex stimulates mRNA recruitment to the 43S PIC and scanning of the mRNA for AUG recognition. The eIF-3 complex is also required for disassembly and recycling of post-termination ribosomal complexes and subsequently prevents premature joining of the 40S and 60S ribosomal subunits prior to initiation. This subunit binds directly within the mRNA entry channel of the 40S ribosome to the aminoacyl (A) site. It may regulate the interaction between the 43S PIC and mRNA.
Eukaryotic translation initiation factor 3 subunit K (EIF3K, UniProt Q9UBQ5). Component of the eukaryotic translation initiation factor 3 (eIF-3) complex, which is required for several steps in the initiation of protein synthesis. The eIF-3 complex associates with the 40S ribosome and facilitates the recruitment of eIF-1, eIF-1A, eIF-2:GTP:methionyl-tRNAi and eIF-5 to form the 43S preinitiation complex (43S PIC). The eIF-3 complex stimulates mRNA recruitment to the 43S PIC and scanning of the mRNA for AUG recognition. The eIF-3 complex is also required for disassembly and recycling of post-termination ribosomal complexes and subsequently prevents premature joining of the 40S and 60S ribosomal subunits prior to initiation.